Pathway figure: ROS generation metabolomics, transcriptomics, and metabotranscriptomics
Paper: Integration of metabolomics and transcriptomics in nanotoxicity studies. Tae Hwan Shin, et al. BMB Rep. 2018 Jan;51(1):14-20. PMC5796629, F2
Candidate Homo sapiens genes, from OCR of the figure and alias matching: EPO, FGF2, GSN, CXCL2, IGF1, CALB1, BCL2, APOE, ALB, MAPT, MPO, UCP1, NOS1, NOS2, NOX1, RHOA, EGFR, FN1, CYP3A4, HTR2A, IKBKB, IL18, BECN1, IL4, ACOD1, VIP, TLR4, TAC1, SRC, SOD2, NR4A1, SNCA, P2RX7, RB1, PDE2A, PPARD, PYY, PSEN1, PRKCE
Candidate Mus musculus genes, from OCR of the figure and alias matching: Epo, Fgf2, nt, Gsn, Cxcl2, Igf1, Calb1, Bcl2, Apoe, Mapk14, Alb, Mapt, Mpo, Ucp1, Nos1, Nos2, Nox1, Rhoa, Egfr, Fn1, Htr2a, Ikbkb, Il18, Becn1, Il4, Mapk1, Mapk8, Acod1, Vip, Tlr4, Tac1, Src, Sod2, Nr4a1, Snca, P2rx7, Rb1, Pde2a, Ppard, Pyy, Psen1, Prkce, Cbs

Caption: Bioinformatics of ROS generation using ingenuity pathway analysis (IPA), (A) metabolomics, (B) transcriptomics, and (C) metabotranscriptomics based on a previous report (). Red and green areas indicate up- and downregulated metabolites, respectively, in cells treated with MNPs@SiO2(RITC) compared with control cells. Differentially regulated metabolites obtained from the metabolic profile (more than a ± 20% change) and microarray data (genes with a > 3-fold change) are shown. In the representation of the genetic networks, the red and green colors indicate up- and down-regulated genes, respectively. Network shape indicates categorization of molecules and function. Information pertaining to the corresponding genes can be found in NCBI (https://www.ncbi.nlm.nih.gov/).
